MNXR144333: IMP dehydrogenase

Reaction: IMP + Nicotinamide hypoxanthine dinucleotide + H2O = XMP + 3 H(+) + nicotinamide hypoxanthine dinucleotide
Mass and charge balanced.
EC numbers: 1.1.1.205 (IMP dehydrogenase)

The same reaction in each source database:
- SABIO-RK 11155: H2O + IMP + Nicotinamide hypoxanthine dinucleotide = H+ + XMP + Deamino-NADH
